Pathway: L-arginine biosynthesis
Organism: Methylocella silvestris (strain DSM 15510 / CIP 108128 / LMG 27833 / NCIMB 13906 / BL2)

Class: Amino-acid biosynthesis

Sub-pathway: L-arginine from L-ornithine and carbamoyl phosphate
Step 2 of 3: Argininosuccinate synthase, gene argG (Msil_1382), UniProt B8ESL2, EC 6.3.4.5
  L-citrulline + L-aspartate + ATP = 2-(N(omega)-L-arginino)succinate + AMP + diphosphate + H(+) [RHEA:10932]
  Location: Cytoplasm
  Evidence for the pathway: by sequence model
Step 3 of 3: Argininosuccinate lyase, gene argH (Msil_1188), UniProt B8EPF2, EC 4.3.2.1
  2-(N(omega)-L-arginino)succinate = fumarate + L-arginine [RHEA:24020]
  Location: Cytoplasm
  Evidence for the pathway: by sequence model
